Organism: Homo sapiens
Source: Exocarta, tissue

Members (10):
- CD40, CD63, CD80, CD81, CD86, CD9, HLA-DRA, HLA-E, ICAM1, TSG101

Category: Dendritic cells